PI4KA
Organism: Homo sapiens
Identifier: P42356
Protein name: Phosphatidylinositol 4-kinase alpha

Regulation collected from pathway and interaction resources:
1. EFR3A (Protein EFR3 homolog A) activates PI4KA [SIGNOR; PMID 34504076]
2. EFR3B (Protein EFR3 homolog B) activates PI4KA [SIGNOR; PMID 34504076]
3. Signalling regulators without a cited paper, each activates PI4KA: CCNB1, CDK1, ITGAV, ITGB3, VTN [Wang]
4. AR (Androgen receptor) regulates transcription of PI4KA [HTRIdb; PMID 20610535]
5. Small molecules without a cited paper, each acts on PI4KA: 56649450 [CancerDrugsDB]
6. Binding partners, no direction known: MTNR1B [HPRD, SPIKE; PMID 17215244, 17145710]; STRN4 [HPRD, SPIKE; PMID 16169070]

Intercellular roles and location: intracellular, plasma membrane, receptor, transmembrane
NetPath pathways: T Cell Receptor (TCR)